Organism: Chlamydia felis (strain Fe/C-56) (Chlamydophila felis)

Sub-pathway: AMP from ADP
Step 1 of 1: Adenylate kinase, gene adk (CF0474), UniProt Q254P2, EC 2.7.4.3
  AMP + ATP = 2 ADP [RHEA:12973]
  Location: Cytoplasm
  Function: Catalyzes the reversible transfer of the terminal phosphate group between ATP and AMP. Plays an important role in cellular energy homeostasis and in adenine nucleotide metabolism.
  Evidence for the pathway: by sequence model

Pathway: AMP biosynthesis via salvage pathway (purine metabolism) in Chlamydia felis (strain Fe/C-56) (Chlamydophila felis).
